Curated chemical-gene interactions, Comparative Toxicogenomics Database
Organism: organism not stated

The compound results in decreased activity of protein:
- PREP (PMID 10923840)

Compound: trans-3,5,4'-trihydroxystilbene-4'-O-beta-D-glucopyranoside (MeSH C505532)
